Fatty acid biosynthesis in Burkholderia mallei (strain ATCC 23344)

Class: Lipid metabolism

Member: Acyl carrier protein, gene acpP (BMA0533), UniProt Q62LT9
  Location: Cytoplasm
  Function: Carrier of the growing fatty acid chain in fatty acid biosynthesis.
  Evidence for the pathway: by sequence model
Member: Beta-ketoacyl-[acyl-carrier-protein] synthase III, gene fabH (BMA0530), UniProt Q62LU2, EC 2.3.1.180
  malonyl-[ACP] + acetyl-CoA + H(+) = 3-oxobutanoyl-[ACP] + CO2 + CoA [RHEA:12080]
  Location: Cytoplasm
  Evidence for the pathway: by sequence model
Member: Enoyl-[acyl-carrier-protein] reductase [NADH], gene fabV (BMA0885), UniProt Q62L02, EC 1.3.1.9, 1.3.1.44
  a 2,3-saturated acyl-[ACP] + NAD(+) = a (2E)-enoyl-[ACP] + NADH + H(+) [RHEA:10240] PMID:20055482
  a 2,3-saturated acyl-CoA + NAD(+) = a (2E)-enoyl-CoA + NADH + H(+) [RHEA:18177] PMID:20055482
  Regulation: Inhibited by triclosan.
  Function: Involved in the final reduction of the elongation cycle of fatty acid synthesis (FAS II). Catalyzes the NADH-dependent reduction of the carbon-carbon double bond in the enoyl moiety that is covalently linked to an acyl carrier protein (ACP). It is also able to reduce trans-2-dodecenoyl-CoA (DD-CoA).
  Evidence for the pathway: curator inference
